scytalone dehydratase
Rhea reaction RHEA:24396

Enzyme classification: EC 4.2.1.94, scytalone dehydratase
Equation: scytalone = 1,3,8-trihydroxynaphthalene + H2O
Left side:
- scytalone: CHEBI:16945; formula C10H10O4, charge 0; SMILES O=C1CC(O)Cc2cc(O)cc(O)c21
Right side:
- 1,3,8-trihydroxynaphthalene [naphthalene-1,3,8-triol]: CHEBI:18393; formula C10H8O3, charge 0; SMILES Oc1cc(O)c2c(O)cccc2c1
- H2O [water]: CHEBI:15377; formula H2O, charge 0; SMILES O
Reaction SMILES (left to right): O=C1CC(O)CC2=C1C(O)=CC(O)=C2>>OC1=CC2=CC=CC(O)=C2C(O)=C1.[H]O[H]
Status: approved, chemically balanced.
Gene Ontology function: GO:0030411 scytalone dehydratase activity
Cross-references: KEGG R02907; MetaCyc SCYTALONE-DEHYDRATASE-RXN

Enzymes curated in Swiss-Prot (6 proteins, 6 organisms):
- Colletotrichum orbiculare (strain 104-T / ATCC 96160 / CBS 514.97 / LARS 414 / MAFF 240422) (Cucumber anthracnose fungus) (Colletotrichum lagenarium): SCD1, Scytalone dehydratase (Q00455; experimental; PMID:8953707)
- Pestalotiopsis fici (strain W106-1 / CGMCC3.15140): Pfmaj, Scytalone dehydratase PfmaJ (W3XEE6; experimental; PMID:31116900)
- Pyricularia oryzae (strain 70-15 / ATCC MYA-4617 / FGSC 8958) (Rice blast fungus) (Magnaporthe oryzae): SDH1, Scytalone dehydratase (P56221; experimental; PMID:10320327, PMID:10386945, PMID:10386946, PMID:10636235, PMID:10694394, PMID:10913266, PMID:11790103, PMID:12413868, PMID:15056895, PMID:9466791, PMID:9466792, PMID:9539706, PMID:9571787)
- Aspergillus fumigatus (strain ATCC MYA-4609 / CBS 101355 / FGSC A1100 / Af293) (Neosartorya fumigata): arp1, Scytalone dehydratase arp1 (O14434; curator inference; PMID:9383199)
- Sclerotinia sclerotiorum (strain ATCC 18683 / 1980 / Ss-1) (White mold) (Whetzelinia sclerotiorum): SCD1, Scytalone dehydratase SCD1 (A0A1D9Q0B7; by similarity)
- Verticillium dahliae (strain VdLs.17 / ATCC MYA-4575 / FGSC 10137) (Verticillium wilt): SCD1, Scytalone dehydratase (G2WZF1; curator inference; PMID:29485393)

Literature: PMID:10320327, PMID:9539706, PMID:11790103, PMID:10694394
